yyaF to rpsR operon
Bacillus subtilis 168, SubtiWiki

Genes in order:
1. yyaF (BSU_40920): GTP-binding protein/ GTPase
2. rpsF (BSU_40910): ribosomal protein bS6
3. ssbA (BSU_40900): single-strand DNA-binding protein
4. rpsR (BSU_40890): ribosomal protein S18 (bS18)

Activated by: comK
Sigma factor: sigA
Negative regulation: stringent response
